Curated chemical-gene interactions, Comparative Toxicogenomics Database
Organism: Oryzias latipes

The compound results in increased expression of mRNA:
- CASP3, CASP8, TP53 (PMID 26146619)

Compound: Nanotubes, Carbon (MeSH D037742)
